Reaction: ApoB100 [side 1] = ApoB100 [side 2]
Mass and charge balanced. Transport between compartments.
Compounds:
- ApoB100 (MNXM1092066; biggM:HC00005)

The same reaction in each source database:
- BiGG: ApoB100 [model boundary] = ApoB100 [extracellular]

Names: Exchange of ApoB100

Source identifiers: BiGG EX_HC00005_e
MetaNetX MNXR156456
